Putative enzymatic activities of HVO_B0041–HVO_B0046 and proposed biosynthetic pathway of Schizokinen
Regulated Iron Siderophore Production of the Halophilic Archaeon Haloferax volcanii. Natalie Niessen, et al. Biomolecules. 2020 Jul;10(7):1072. PMC7407949, F8

Putative enzymatic activities of HVO_B0041–HVO_B0046 and proposed biosynthetic pathway of Schizokinen. The substrate, intermediates, and the product are denoted with letters from A to G. The reactions are numbered and the corresponding enzyme designation is shown. For details, see text. The graphic was produced with ChemSketch (www.acdlabs.com).
